Curated chemical-gene interactions, Comparative Toxicogenomics Database
Organism: Cricetulus griseus

Interactions in context:
- the compound inhibits the reaction [Acrolein results in increased activity of CASP7 protein] (PMID 17196791)
- the compound inhibits the reaction [Acrolein results in increased activity of CASP9 protein] (PMID 17196791)
- the compound inhibits the reaction [Acrolein results in increased cleavage of DFFA protein] (PMID 17196791)
- the compound inhibits the reaction [Dactinomycin results in increased phosphorylation of and results in increased activity of MAPK1 protein] (PMID 14640974)
- the compound inhibits the reaction [Dactinomycin results in increased phosphorylation of and results in increased activity of MAPK3 protein] (PMID 14640974)
- the compound inhibits the reaction [Arsenic Trioxide results in increased phosphorylation of and results in increased sumoylation of PML protein] (PMID 15093545)

Compound: U 0126 (MeSH C113580)
